UDP-L-arabinose biosynthesis I from UDP-xylose
Arabidopsis thaliana pathway, WikiPathways WP3015
Classified as: metabolic pathway of secondary metabolites

This event has been computationally inferred from an event that has been demonstrated in another species.

The inference is based on Ensembl Compara orthology projection. Briefly, reactions for which all involved PhysicalEntities (in input, output and catalyst) have a mapped ortholog or paralog are inferred to the other species. High-level events are also inferred for these events to allow for easier navigation.

Source: Plant Reactome.

Steps of the pathway (the order is not curated; it follows the arrows of the diagram):
1. UDP-Xyl => UDP-L-arabinose (catalysed by Homologues of NAD dependent epimerase/dehydratase family domain containing protein (LOC_OS04G52730.1); Reactome 5400487; inferred by orthology)

Small molecules: UDP-Xyl, UDP-L-arabinose